2-((6-chloro-1,1,2,2,3,3,4,4,5,5,6,6-dodecafluorohexyl)oxy)-1,1,2,2-tetrafluoroethanesulfonic acid
Mus musculus, Comparative Toxicogenomics Database, MeSH C588014

2-((6-chloro-1,1,2,2,3,3,4,4,5,5,6,6-dodecafluorohexyl)oxy)-1,1,2,2-tetrafluoroethanesulfonic acid results in increased expression of mRNA:
- Col1a2, Col2a1, Fn1, Nfkb1, Smad2, Tgfb1, Tgfbr2, Tnf (PMID 39447956)

2-((6-chloro-1,1,2,2,3,3,4,4,5,5,6,6-dodecafluorohexyl)oxy)-1,1,2,2-tetrafluoroethanesulfonic acid results in increased expression of protein:
- Il1b, Smad3, Tgfb1, Tnf (PMID 39447956)

2-((6-chloro-1,1,2,2,3,3,4,4,5,5,6,6-dodecafluorohexyl)oxy)-1,1,2,2-tetrafluoroethanesulfonic acid results in decreased expression of mRNA:
- Cat, Il10, Sod1 (PMID 39447956)

2-((6-chloro-1,1,2,2,3,3,4,4,5,5,6,6-dodecafluorohexyl)oxy)-1,1,2,2-tetrafluoroethanesulfonic acid affects the expression of mRNA:
- Gpx1, Il1b, Smad3 (PMID 39447956)

Effects on cell and tissue processes:
- 2-((6-chloro-1,1,2,2,3,3,4,4,5,5,6,6-dodecafluorohexyl)oxy)-1,1,2,2-tetrafluoroethanesulfonic acid results in increased collagen fibril organization, in Kidney (PMID 39447956)
- 2-((6-chloro-1,1,2,2,3,3,4,4,5,5,6,6-dodecafluorohexyl)oxy)-1,1,2,2-tetrafluoroethanesulfonic acid affects creatinine metabolic process, in Serum (PMID 39447956)
- [2-((6-chloro-1,1,2,2,3,3,4,4,5,5,6,6-dodecafluorohexyl)oxy)-1,1,2,2-tetrafluoroethanesulfonic acid affects creatinine metabolic process] which results in increased abundance of Creatinine, in Serum (PMID 39447956)
- 2-((6-chloro-1,1,2,2,3,3,4,4,5,5,6,6-dodecafluorohexyl)oxy)-1,1,2,2-tetrafluoroethanesulfonic acid results in increased detection of oxidative stress, in Kidney (PMID 39447956)
- [2-((6-chloro-1,1,2,2,3,3,4,4,5,5,6,6-dodecafluorohexyl)oxy)-1,1,2,2-tetrafluoroethanesulfonic acid results in increased detection of oxidative stress] which results in decreased abundance of Glutathione, in Kidney (PMID 39447956)
- [2-((6-chloro-1,1,2,2,3,3,4,4,5,5,6,6-dodecafluorohexyl)oxy)-1,1,2,2-tetrafluoroethanesulfonic acid results in increased detection of oxidative stress] which results in decreased activity of CAT protein, in Kidney (PMID 39447956)
- [2-((6-chloro-1,1,2,2,3,3,4,4,5,5,6,6-dodecafluorohexyl)oxy)-1,1,2,2-tetrafluoroethanesulfonic acid results in increased detection of oxidative stress] which results in decreased superoxide dismutase activity, in Kidney (PMID 39447956)
- [2-((6-chloro-1,1,2,2,3,3,4,4,5,5,6,6-dodecafluorohexyl)oxy)-1,1,2,2-tetrafluoroethanesulfonic acid results in increased detection of oxidative stress] which results in increased abundance of Malondialdehyde, in Kidney (PMID 39447956)
- 2-((6-chloro-1,1,2,2,3,3,4,4,5,5,6,6-dodecafluorohexyl)oxy)-1,1,2,2-tetrafluoroethanesulfonic acid results in increased leukocyte migration involved in inflammatory response, in Kidney (PMID 39447956)
- 2-((6-chloro-1,1,2,2,3,3,4,4,5,5,6,6-dodecafluorohexyl)oxy)-1,1,2,2-tetrafluoroethanesulfonic acid results in decreased superoxide dismutase activity, in Kidney (PMID 39447956)
